Pathway: L-lysine biosynthesis via DAP pathway
Organism: Legionella pneumophila (strain Paris)

Class: Amino-acid biosynthesis

Sub-pathway: (S)-tetrahydrodipicolinate from L-aspartate
Step 4 of 4: 4-hydroxy-tetrahydrodipicolinate reductase, gene dapB (lpp0146), UniProt Q5X8U7, EC 1.17.1.8
  (S)-2,3,4,5-tetrahydrodipicolinate + NAD(+) + H2O = (2S,4S)-4-hydroxy-2,3,4,5-tetrahydrodipicolinate + NADH + H(+) [RHEA:35323]
  (S)-2,3,4,5-tetrahydrodipicolinate + NADP(+) + H2O = (2S,4S)-4-hydroxy-2,3,4,5-tetrahydrodipicolinate + NADPH + H(+) [RHEA:35331]
  Location: Cytoplasm
  Evidence for the pathway: by sequence model

Sub-pathway: LL-2,6-diaminopimelate from (S)-tetrahydrodipicolinate (succinylase route)
Step 1 of 3: 2,3,4,5-tetrahydropyridine-2,6-dicarboxylate N-succinyltransferase, gene dapD (lpp0949), UniProt Q5X6L6, EC 2.3.1.117
  (S)-2,3,4,5-tetrahydrodipicolinate + succinyl-CoA + H2O = (S)-2-succinylamino-6-oxoheptanedioate + CoA [RHEA:17325]
  Location: Cytoplasm
  Evidence for the pathway: by sequence model
Step 3 of 3: Succinyl-diaminopimelate desuccinylase, gene dapE (lpp0948), UniProt Q5X6L7, EC 3.5.1.18
  N-succinyl-(2S,6S)-2,6-diaminopimelate + H2O = (2S,6S)-2,6-diaminopimelate + succinate [RHEA:22608]
  Cofactors: Zn(2+), Co(2+)
  Evidence for the pathway: by sequence model

Sub-pathway: DL-2,6-diaminopimelate from LL-2,6-diaminopimelate
Step 1 of 1: Diaminopimelate epimerase, gene dapF (lpp0431), UniProt Q5X822, EC 5.1.1.7
  (2S,6S)-2,6-diaminopimelate = meso-2,6-diaminopimelate [RHEA:15393]
  Location: Cytoplasm
  Evidence for the pathway: by sequence model
